An enzyme

Reaction:
2 S-adenosyl-L-methionine + guanine26 in tRNA = 2 S-adenosyl-L-homocysteine + N2-dimethylguanine26 in tRNA

Substrates:
S-adenosyl-L-methionine; guanine26 in tRNA

Products:
S-adenosyl-L-homocysteine; N2-dimethylguanine26 in tRNA

This enzyme is tRNA (guanine26-N2)-dimethyltransferase.
EC 2.1.1.216
Class: Transferases > Transferring one-carbon groups > Methyltransferases
Systematic name: S-adenosyl-L-methionine:tRNA (guanine26-N2)-dimethyltransferase
Also called: Trm1p; TRM1; tRNA (m22G26)dimethyltransferase

Comment:
The enzyme dissociates from its tRNA substrate between the two consecutive methylation reactions. In contrast to EC 2.1.1.215, tRNA (guanine26-N2/guanine27-N2)-dimethyltransferase, this enzyme does not catalyse the methylation of guanine27 in tRNA.

Orthologs:
tRNA (guanine26-N2/guanine27-N2)-dimethyltransferase (TRMT1, trm1, K00555): human TRMT1; budding yeast TRM1; Arabidopsis AT3G02320, AT3G56330, AT5G15810

History:
EC 2.1.1.216 created 2011 (EC 2.1.1.32 created 1972, part transferred 2011 to EC 2.1.1.216)

References:
Constantinesco F et al. Characterisation and enzymatic properties of tRNA(guanine 26, N (2), N (2))-dimethyltransferase (Trm1p) from Pyrococcus furiosus. J Mol Biol 291:375-92 (1999) PMID:10438627
Constantinesco F et al. The tRNA(guanine-26,N2-N2) methyltransferase (Trm1) from the hyperthermophilic archaeon Pyrococcus furiosus: cloning, sequencing of the gene and its expression  in Escherichia coli. Nucleic Acids Res 26:3753-61 (1998) PMID:9685492
Liu J et al. Point and deletion mutations eliminate one or both methyl group transfers catalysed by the yeast TRM1 encoded tRNA (m22G26)dimethyltransferase. Nucleic Acids Res 26:5102-8 (1998) PMID:9801306
Liu J et al. Caenorhabditis elegans ZC376.5 encodes a tRNA (m2/2G(26))dimethyltransferance in which (246)arginine is important for the enzyme activity. Gene 226:73-81 (1999) PMID:10048958
